11-methylbenzanthracene
Rattus norvegicus, Comparative Toxicogenomics Database, MeSH C034041

11-methylbenzanthracene results in increased expression of mRNA:
- Akr1c14, Cyp1a1, Cyp1b1 (PMID 18205319)

11-methylbenzanthracene binds to protein:
- Ahr (PMID 3024361)

11-methylbenzanthracene results in increased activity of protein:
- Ahr (PMID 18205319)
